vodobatinib
Type: synthetic organic

Targets:
- ABL proto-oncogene 1, non-receptor tyrosine kinase [ABL1] (inhibitor, inhibition; pIC50 6.8; human; PMID 31493432)
- ABL proto-oncogene 1, non-receptor tyrosine kinase [ABL1] (inhibitor, inhibition; pIC50 8.1; human; PMID 31493432)
- ABL proto-oncogene 1, non-receptor tyrosine kinase [ABL1] (inhibitor, inhibition; pIC50 8.2; human; PMID 31493432)